Protein lipoylation via endogenous pathway in Buchnera aphidicola subsp. Acyrthosiphon pisum (strain APS) (Acyrthosiphon pisum symbiotic bacterium)

Class: Protein modification

Sub-pathway: protein N(6)-(lipoyl)lysine from octanoyl-[acyl-carrier-protein]
Step 1 of 2: Octanoyltransferase, gene lipB (BU268), UniProt P57356, EC 2.3.1.181
  octanoyl-[ACP] + L-lysyl-[protein] = N(6)-octanoyl-L-lysyl-[protein] + holo-[ACP] + H(+) [RHEA:17665]
  Location: Cytoplasm
  Function: Catalyzes the transfer of endogenously produced octanoic acid from octanoyl-acyl-carrier-protein onto the lipoyl domains of lipoate-dependent enzymes. Lipoyl-ACP can also act as a substrate although octanoyl-ACP is likely to be the physiological substrate.
  Evidence for the pathway: by sequence model
Step 2 of 2: Lipoyl synthase, gene lipA (BU269), UniProt P57357, EC 2.8.1.8
  [[Fe-S] cluster scaffold protein carrying a second [4Fe-4S](2+) cluster] + N(6)-octanoyl-L-lysyl-[protein] + 2 oxidized [2Fe-2S]-[ferredoxin] + 2 S-adenosyl-L-methionine + 4 H(+) = [[Fe-S] cluster scaffold protein] + N(6)-[(R)-dihydrolipoyl]-L-lysyl-[protein] + 4 Fe(3+) + 2 hydrogen sulfide + 2 5'-deoxyadenosine + 2 L-methionine + 2 reduced [2Fe-2S]-[ferredoxin] [RHEA:16585]
  Cofactors: [4Fe-4S] cluster
  Location: Cytoplasm
  Evidence for the pathway: by sequence model
